Reactions of a pathway with the enzymes measured for them
1. NAD+ + Acyl-[acyl-carrier protein] <-> NADH + H+ + trans-2,3-Dehydroacyl-[acyl-carrier protein]
2. NADP+ + Acyl-[acyl-carrier protein] <-> H+ + NADPH + trans-2,3-Dehydroacyl-[acyl-carrier protein]
3. Acyl-[acyl-carrier protein] + Malonyl-[acyl-carrier protein] <-> CO2 + Holo-[acyl-carrier protein] + 3-Oxoacyl-[acyl-carrier protein]
4. H2O + Hexadecanoyl-[acp] <-> Palmitate + Holo-[acyl-carrier protein]
5. NAD+ + Hexadecanoyl-[acp] <-> NADH + H+ + trans-Hexadec-2-enoyl-[acp]
   enoyl-[acyl-carrier-protein] reductase (NADH) (EC 1.3.1.9): Spinacia oleracea
6. NADP+ + Hexadecanoyl-[acp] <-> H+ + NADPH + trans-Hexadec-2-enoyl-[acp]
7. Malonyl-[acyl-carrier protein] + Hexadecanoyl-[acp] <-> CO2 + Holo-[acyl-carrier protein] + 3-Oxooctadecanoyl-[acp]
   beta-ketoacyl-acyl-carrier-protein synthase I (EC 2.3.1.41): Mycobacterium tuberculosis kasB (P9WQD7), kasA (P9WQD9)
   inhibitors (-): Thiolactomycin
8. O2 + Reduced acceptor + Stearoyl-[acyl-carrier protein] <-> 2 H2O + Acceptor + Oleoyl-[acyl-carrier protein]
9. Acetyl-CoA + Carboxybiotin-carboxyl-carrier protein <-> Malonyl-CoA + Holo-[carboxylase]
   acetyl-CoA carboxytransferase (EC 2.1.3.15): Escherichia coli accD (P0A9Q5), accA (P0ABD5); Staphylococcus aureus
   inhibitors (-): Andrimid; Moiramide B
10. H+ + 2n NADPH + Acetyl-CoA + n Malonyl-CoA <-> 2n NADP+ + n+1 Coenzyme A + n CO2 + Long-chain fatty acid
11. ATP + Acetyl-CoA + Hydrogencarbonate <-> ADP + Phosphate + Malonyl-CoA
   acetyl-CoA carboxylase (EC 6.4.1.2): Alopecurus myosuroides; Elaeis guineensis; Escherichia coli accD (P0A9Q5), accA (P0ABD5), accB (P0ABD8), accC (P24182); Festuca rubra; Gallus gallus ACAC (P11029); Homo sapiens ACACB (O00763), ACACA (Q13085); Rattus norvegicus Acacb (Q1HEC0); Zea mays
   biotin carboxylase (EC 2.1.3.15 6.3.4.14): Mycobacterium tuberculosis accD4 (O53578), accE5 (P96886), accA3 (P96890), accD5 (P9WQH7)
   activators (+): Citrate
   inhibitors (-): Fluazifop; Moiramide B; Palmitoyl-CoA; Quizalofop
   cofactors: Biotin; Mg2+
12. Acetyl-CoA + Holo-[acyl-carrier protein] <-> Coenzyme A + Acetyl-[acyl-carrier protein]
   [acyl-carrier-protein] S-acetyltransferase (EC 2.3.1.38): Streptomyces collinus
   [acyl-carrier-protein] S-malonyltransferase (EC 2.3.1.39): Bacillus subtilis mycA (Q9R9J1), fenF (Q9R9J2)
13. 14 H+ + 14 NADPH + Acetyl-CoA + 7 Malonyl-CoA <-> 14 NADP+ + 8 Coenzyme A + 7 CO2 + Palmitate
   fatty-acid synthase (EC 2.3.1.85): Columba sp.; Rattus norvegicus
14. NADP+ + (3R)-3-Hydroxybutanoyl-[acyl-carrier protein] <-> H+ + NADPH + Acetoacetyl-[acp]
   3-oxoacyl-[acyl-carrier-protein] reductase (EC 1.1.1.100): Spinacia oleracea
15. (3R)-3-Hydroxybutanoyl-[acyl-carrier protein] <-> H2O + But-2-enoyl-[acyl-carrier protein]
   3-hydroxyoctanoyl-[acyl-carrier-protein] dehydratase (EC 4.2.1.59): Spinacia oleracea
16. (3R)-3-Hydroxypalmitoyl-[acyl-carrier protein] <-> H2O + trans-Hexadec-2-enoyl-[acp]
   3-hydroxyoctanoyl-[acyl-carrier-protein] dehydratase (EC 4.2.1.59): Spinacia oleracea
17. NADP+ + (3R)-3-Hydroxypalmitoyl-[acyl-carrier protein] <-> H+ + NADPH + 3-Oxohexadecanoyl-[acp]
18. NADP+ + (3R)-3-Hydroxytetradecanoyl-[acyl-carrier protein] <-> H+ + NADPH + 3-Oxotetradecanoyl-[acp]
19. (3R)-3-Hydroxytetradecanoyl-[acyl-carrier protein] <-> H2O + trans-Tetradec-2-enoyl-[acp]
20. NADP+ + (R)-3-Hydroxyhexanoyl-[acp] <-> H+ + NADPH + 3-Oxohexanoyl-[acp]
21. (R)-3-Hydroxyhexanoyl-[acp] <-> H2O + trans-Hex-2-enoyl-[acp]
   3-hydroxyoctanoyl-[acyl-carrier-protein] dehydratase (EC 4.2.1.59): Spinacia oleracea
22. NAD+ + Octanoyl-[acp] <-> NADH + H+ + trans-Oct-2-enoyl-[acp]
   enoyl-[acyl-carrier-protein] reductase (NADH) (EC 1.3.1.9): Spinacia oleracea
23. NADP+ + Octanoyl-[acp] <-> H+ + NADPH + trans-Oct-2-enoyl-[acp]
24. Malonyl-[acyl-carrier protein] + Octanoyl-[acp] <-> CO2 + Holo-[acyl-carrier protein] + 3-Oxodecanoyl-[acp]
   beta-ketoacyl-acyl-carrier-protein synthase I (EC 2.3.1.41): Homo sapiens OXSM (Q9NWU1)
25. (R)-3-Hydroxydodecanoyl-[acp] <-> H2O + trans-Dodec-2-enoyl-[acp]
   3-hydroxyoctanoyl-[acyl-carrier-protein] dehydratase (EC 4.2.1.59): Spinacia oleracea
26. NADP+ + (R)-3-Hydroxydodecanoyl-[acp] <-> H+ + NADPH + 3-Oxododecanoyl-[acp]
27. H+ + 2n NADPH + n Malonyl-CoA + Butanoyl-CoA <-> 2n NADP+ + n+1 Coenzyme A + n CO2 + Long-chain fatty acid
28. H+ + 2n NADPH + n Malonyl-CoA + Propanoyl-CoA <-> 2n NADP+ + n+1 Coenzyme A + n CO2 + Long-chain fatty acid
29. H+ + 2n NADPH + n Malonyl-CoA + Hexanoyl-CoA <-> 2n NADP+ + n+1 Coenzyme A + n CO2 + Long-chain fatty acid
30. H+ + 2n NADPH + n Malonyl-CoA + Octanoyl-CoA <-> 2n NADP+ + n+1 Coenzyme A + n CO2 + Long-chain fatty acid
31. ATP + Coenzyme A + Long-chain carboxylate <-> Diphosphate + AMP + Acyl-CoA
32. ATP + Hydrogencarbonate + Holo-[carboxylase] <-> ADP + Phosphate + Carboxybiotin-carboxyl-carrier protein
   biotin carboxylase (EC 6.3.4.14): Escherichia coli accC (P24182)
   pyruvate carboxylase (EC 6.4.1.1): Bacillus thermodenitrificans pycA (Q05FZ3)
   inhibitors (-): N-Ethylmaleimide
   cofactors: Biotin; Mg2+
33. 2-Methylpropanoyl-CoA <-> Branched chain fatty acid
34. NADP+ + (3R)-3-Hydroxyacyl-[acyl-carrier protein] <-> H+ + NADPH + 3-Oxoacyl-[acyl-carrier protein]
35. H2O + Dodecanoyl-[acyl-carrier protein] <-> Holo-[acyl-carrier protein] + Dodecanoate
   dodecanoyl-[acyl-carrier-protein] hydrolase (EC 3.1.2.21): Umbellularia californica FATB1 (Q41635)
36. NAD+ + Dodecanoyl-[acyl-carrier protein] <-> NADH + H+ + trans-Dodec-2-enoyl-[acp]
   enoyl-[acyl-carrier-protein] reductase (NADPH, A-specific) (EC 1.3.1.39): Staphylococcus aureus fabI (Q2FZQ3)
   enoyl-[acyl-carrier-protein] reductase (NADH) (EC 1.3.1.9): Pseudomonas aeruginosa fabV (Q9HZP8), fabI (Q9ZFE4); Spinacia oleracea
37. NADP+ + Dodecanoyl-[acyl-carrier protein] <-> H+ + NADPH + trans-Dodec-2-enoyl-[acp]
   enoyl-[acyl-carrier-protein] reductase (NADPH, A-specific) (EC 1.3.1.39): Staphylococcus aureus fabI (Q2FZQ3)
   inhibitors (-): 5-Chloro-2-phenoxyphenol; 5-Ethyl-2-phenoxyphenol; Triclosan
38. Malonyl-[acyl-carrier protein] + Dodecanoyl-[acyl-carrier protein] <-> CO2 + Holo-[acyl-carrier protein] + 3-Oxotetradecanoyl-[acp]
   beta-ketoacyl-acyl-carrier-protein synthase I (EC 2.3.1.41): Homo sapiens OXSM (Q9NWU1)
39. 3-Methylbutanoyl-CoA <-> Branched chain fatty acid
40. NAD+ + Butyryl-[acp] <-> NADH + H+ + But-2-enoyl-[acyl-carrier protein]
   enoyl-[acyl-carrier-protein] reductase (NADH) (EC 1.3.1.9): Escherichia coli fabI (P0AEK4); Haemophilus influenzae fabI (P44432); Spinacia oleracea; Streptococcus pneumoniae fabK (Q9FBC5); Vibrio cholerae fabV (Q9KRA3)
   inhibitors (-): (2E)-3-(6-Acetamidopyridin-3-yl)-N-methyl-N-[(1-methyl-1H-indol-2-yl)methyl]prop-2-enamide; (2R)-2-[(Carbomethoxy)methyl]-N,4-dimethyl-N-(1-methyl-1H-indol-2-ylmethyl)-3-oxo-2,3,4,5-tetrahydro-1H-1,4-benzodiazepine-7-carboxamide; (2S)-2-[(Carbomethoxy)methyl]-N,4-dimethyl-N-(1-methyl-1H-indol-2-ylmethyl)-3-oxo-2,3,4,5-tetrahydro-1H-1,4-benzodiazepine-7-carboxamide; (E)-3-(2-Aminopyrimidin-5-yl)-N-methyl-N-(1-methyl-1H-indol-2-ylmethyl)acrylamide; (E)-3-(4-Aminophenyl)-N-methyl-N-(1-methyl-1H-indol-2-ylmethyl)acrylamide; (E)-3-(6-Acetylamino-5-methylpyridin-3-yl)-N-methylN-(1-methyl-1H-indol-2-ylmethyl)acrylamide; (E)-N-(1,2-Dimethyl-1H-indol-3-ylmethyl)-N-methyl-3-(7-oxo-5,6,7,8-tetrahydro-1,8-naphthyridin-3-yl)acrylamide; (E)-N-Methyl-3-(7-oxo-5,6,7,8-tetrahydro-1,8-naphthyridin-3-yl)-N-(1,2,7-trimethyl-1H-indol-3-ylmethyl)acrylamide; (E)-N-Methyl-N-(1-methyl-1H-indol-2-ylmethyl)-3-(7-oxo-5,6,7,8-tetrahydro-1,8-naphthyridin-3-yl)acrylamide; (E)-N-Methyl-N-(1-methyl-1H-indol-2-ylmethyl)-3-(pyridin-3-yl)acrylamide; (E)-N-Methyl-N-(1-methyl-1H-indol-3-ylmethyl)-3-(7-oxo-5,6,7,8-tetrahydro-1,8-naphthyridin-3-yl)acrylamide; (E)-N-Methyl-N-(2-methyl-1H-indol-3-ylmethyl)-3-(7-oxo-5,6,7,8-tetrahydro-1,8-naphthyridin-3-yl)acrylamide; (E)-N-Methyl-N-[(1-methyl-1H-indol-2-ylmethyl)]-3-(5,6,7,8-tetrahydro-1,8-naphthyridin-3-yl)acrylamide; 2-[(Carbomethoxy)methyl]-N,4-dimethyl-N-(1-methyl-1H-indol-2-ylmethyl)-3-oxo-2,3,4,5-tetrahydro-1H-1,4-benzodiazepine-7-carboxamide; 3-(6-Aminopyridin-3-yl)-N-methyl-N-[(1-methyl-1H-indol-2-yl)methyl]acrylamide; 3-(6-Aminopyridin-3-yl)-N-methyl-N-[(1-methyl-1H-indol-2-yl)methyl]propionamide; 3-[(N-Acetyl-N-methylamino)methyl]-4-amino-N-methyl-N-(1-methyl-1H-indol-2-ylmethyl)benzamide; 3-[(N-Acetyl-N-methylamino)methyl]-N-methyl-N-(1-methyl-1H-indol-2-ylmethyl)benzamide; 4-Amino-N-methyl-N-(1-methyl-1H-indol-2-ylmethyl)-benzamide; 6-Amino-N-methyl-N-(1-methyl-1H-indol-2-yl)nicotinamide; Triclosan
41. NADP+ + Butyryl-[acp] <-> H+ + NADPH + But-2-enoyl-[acyl-carrier protein]
   enoyl-[acyl-carrier-protein] reductase (NADPH, A-specific) (EC 1.3.1.39): Staphylococcus aureus fabI (Q2FZQ3)
   enoyl-[acyl-carrier-protein] reductase (NADH) (EC 1.3.1.9): Vibrio cholerae fabV (Q9KRA3)
   inhibitors (-): (2E)-3-(6-Acetamidopyridin-3-yl)-N-methyl-N-[(1-methyl-1H-indol-2-yl)methyl]prop-2-enamide; (2E)-3-(6-Amino-5-methylpyridin-3-yl)-N-methyl-N-[(1-methyl-1H-indol-2-yl)methyl]prop-2-enamide; (2E)-3-(6-Aminopyridin-3-yl)-N-methyl-N-[(1-methyl-1H-indol-2-yl)methyl]prop-2-enamide; (E)-3-(2-Aminopyrimidin-5-yl)-N-methyl-N-(1-methyl-1H-indol-2-ylmethyl)acrylamide; (E)-3-(6-Acetylamino-5-methylpyridin-3-yl)-N-methylN-(1-methyl-1H-indol-2-ylmethyl)acrylamide; (E)-N-(1,2-Dimethyl-1H-indol-3-ylmethyl)-N-methyl-3-(7-oxo-5,6,7,8-tetrahydro-1,8-naphthyridin-3-yl)acrylamide; (E)-N-Methyl-3-(7-oxo-5,6,7,8-tetrahydro-1,8-naphthyridin-3-yl)-N-(1,2,7-trimethyl-1H-indol-3-ylmethyl)acrylamide; (E)-N-Methyl-N-(1-methyl-1H-indol-2-ylmethyl)-3-(7-oxo-5,6,7,8-tetrahydro-1,8-naphthyridin-3-yl)acrylamide; (E)-N-Methyl-N-(1-methyl-1H-indol-2-ylmethyl)-3-(pyridin-3-yl)acrylamide; (E)-N-Methyl-N-(1-methyl-1H-indol-3-ylmethyl)-3-(7-oxo-5,6,7,8-tetrahydro-1,8-naphthyridin-3-yl)acrylamide; (E)-N-Methyl-N-(2-methyl-1H-indol-3-ylmethyl)-3-(7-oxo-5,6,7,8-tetrahydro-1,8-naphthyridin-3-yl)acrylamide; (E)-N-Methyl-N-[(1-methyl-1H-indol-2-ylmethyl)]-3-(5,6,7,8-tetrahydro-1,8-naphthyridin-3-yl)acrylamide; 2-[(Carbomethoxy)methyl]-N,4-dimethyl-N-(1-methyl-1H-indol-2-ylmethyl)-3-oxo-2,3,4,5-tetrahydro-1H-1,4-benzodiazepine-7-carboxamide; 3-[(N-Acetyl-N-methylamino)methyl]-4-amino-N-methyl-N-(1-methyl-1H-indol-2-ylmethyl)benzamide; 3-[(N-Acetyl-N-methylamino)methyl]-N-methyl-N-(1-methyl-1H-indol-2-ylmethyl)benzamide; 4-Amino-N-methyl-N-(1-methyl-1H-indol-2-ylmethyl)-benzamide; 6-Amino-N-methyl-N-(1-methyl-1H-indol-2-yl)nicotinamide; N,4-Dimethyl-N-(1-methyl-1H-indol-2-ylmethyl)-3-oxo-2,3,4,5-tetrahydro-1H-1,4-benzodiazepine-7-carboxamide; Triclosan
42. Malonyl-[acyl-carrier protein] + Butyryl-[acp] <-> CO2 + Holo-[acyl-carrier protein] + 3-Oxohexanoyl-[acp]
   beta-ketoacyl-acyl-carrier-protein synthase I (EC 2.3.1.41): Homo sapiens OXSM (Q9NWU1)
43. NADP+ + (3R)-3-Hydroxydecanoyl-[acyl-carrier protein] <-> H+ + NADPH + 3-Oxodecanoyl-[acp]
44. (3R)-3-Hydroxydecanoyl-[acyl-carrier protein] <-> H2O + trans-Dec-2-enoyl-[acp]
   3-hydroxyoctanoyl-[acyl-carrier-protein] dehydratase (EC 4.2.1.59): Spinacia oleracea
45. NADP+ + (3R)-3-Hydroxyoctanoyl-[acyl-carrier protein] <-> H+ + NADPH + 3-Oxooctanoyl-[acp]
46. (3R)-3-Hydroxyoctanoyl-[acyl-carrier protein] <-> H2O + trans-Oct-2-enoyl-[acp]
   3-hydroxyoctanoyl-[acyl-carrier-protein] dehydratase (EC 4.2.1.59): Spinacia oleracea
47. NAD+ + Hexanoyl-[acp] <-> NADH + H+ + trans-Hex-2-enoyl-[acp]
   enoyl-[acyl-carrier-protein] reductase (NADH) (EC 1.3.1.9): Spinacia oleracea
48. NADP+ + Hexanoyl-[acp] <-> H+ + NADPH + trans-Hex-2-enoyl-[acp]
49. Malonyl-[acyl-carrier protein] + Hexanoyl-[acp] <-> CO2 + Holo-[acyl-carrier protein] + 3-Oxooctanoyl-[acp]
   beta-ketoacyl-acyl-carrier-protein synthase I (EC 2.3.1.41): Homo sapiens OXSM (Q9NWU1)
50. NAD+ + Decanoyl-[acp] <-> NADH + H+ + trans-Dec-2-enoyl-[acp]
   enoyl-[acyl-carrier-protein] reductase (NADH) (EC 1.3.1.9): Spinacia oleracea
51. NADP+ + Decanoyl-[acp] <-> H+ + NADPH + trans-Dec-2-enoyl-[acp]
52. Malonyl-[acyl-carrier protein] + Decanoyl-[acp] <-> CO2 + Holo-[acyl-carrier protein] + 3-Oxododecanoyl-[acp]
   beta-ketoacyl-acyl-carrier-protein synthase I (EC 2.3.1.41): Homo sapiens OXSM (Q9NWU1)
53. NAD+ + Tetradecanoyl-[acp] <-> NADH + H+ + trans-Tetradec-2-enoyl-[acp]
54. NADP+ + Tetradecanoyl-[acp] <-> H+ + NADPH + trans-Tetradec-2-enoyl-[acp]
55. Malonyl-[acyl-carrier protein] + Tetradecanoyl-[acp] <-> CO2 + Holo-[acyl-carrier protein] + 3-Oxohexadecanoyl-[acp]
   beta-ketoacyl-acyl-carrier-protein synthase I (EC 2.3.1.41): Homo sapiens OXSM (Q9NWU1)
56. Malonyl-CoA + Holo-[acyl-carrier protein] <-> Coenzyme A + Malonyl-[acyl-carrier protein]
   [acyl-carrier-protein] S-malonyltransferase (EC 2.3.1.39): Bacillus subtilis mycA (Q9R9J1), fenF (Q9R9J2)
57. ATP + Coenzyme A + Palmitate <-> Diphosphate + AMP + Palmitoyl-CoA
   long-chain-fatty-acid---CoA ligase (EC 6.2.1.3): Arabidopsis thaliana LACS9 (Q9CAP8), LACS8 (Q9SJD4), LACS4 (Q9T0A0), LACS2 (Q9XIA9); Escherichia coli fadD (P69451); Homo sapiens ACSL5 (Q9ULC5); Rattus norvegicus Acsl4 (O35547), Acsl5 (O88813), Acsl1 (P18163), Acsl6 (P33124), Acsl3 (Q63151)
   inhibitors (-): Arachidonate; Docosahexaenoic acid; Eicosapentaenoic acid; GW 1929; Linoleate; N-Ethylmaleimide; Pioglitazone; Rosiglitazone; Triacsin C; Troglitazone; alpha-Linolenate; cis-9,10-Methylene octadecanoic acid
   cofactors: Magnesium chloride; Mg2+
58. H2O + Oleoyl-[acyl-carrier protein] <-> Oleate + Holo-[acyl-carrier protein]
59. Malonyl-[acyl-carrier protein] + Acetyl-[acyl-carrier protein] <-> CO2 + Holo-[acyl-carrier protein] + Acetoacetyl-[acp]
   beta-ketoacyl-acyl-carrier-protein synthase I (EC 2.3.1.41): Escherichia coli; Homo sapiens OXSM (Q9NWU1)
   beta-ketoacyl-acyl-carrier-protein synthase II (EC 2.3.1.179): Escherichia coli

Pathway: Fatty acid biosynthesis (SABIO-RK).
Class: Lipid Metabolism